FAM50B (family with sequence similarity 50, member B)
Signalling relations curated in SPIKE. Organism: Homo sapiens.

Interacts with: LDOC1 (Y2H) [PMID 19060904]; KPNA3 (IP) [PMID 16189514, 16713569]; CCDC85B (Y2H) [PMID 16189514]